# Allosamidine
KEGG compound C05346

[Properties]
Formula: C25H42N4O14
Exact mass: 622.2698
Mol weight: 622.62

[Cross-references]
CAS: 103782-08-7
PubChem: 7724
KNApSAcK: C00000379
PDB-CCD: AO3[PDBj]
NIKKAJI: J398.999B
